Automatic matches of the figure's words to Homo sapiens gene names (unchecked): KDM4C, WNT10B, WNT11, WNT2B, WNT9B, WNT10A, WNT5B, WNT3A, WNT9A, CTNNB1, WNT16, WNT4, WNT1, WNT2, WNT3, WNT5A, WNT6, WNT7A, WNT7B, WNT8A, WNT8B

Caption: A schematic model of JMJD2C promoted CRC metastasis by regulating the histone methylation level of the MALAT1 promoter and enhancing β-catenin signaling pathway
Paper: JMJD2C promotes colorectal cancer metastasis via regulating histone methylation of MALAT1 promoter and enhancing β-catenin signaling pathway. Xinnan Wu, et al. J Exp Clin Cancer Res. 2019;38:435. PMC6819649, F8
Pathway figure: Schematic model of JMJD2C promoted CRC metastasis by regulating the histone methylation level of the MALAT1 promoter and enhancing Beta-catenin signaling pathway
